Siah1-sip E3 ligase (Siah1-sip E3 ubiquitin igase)
Signalling relations curated in SPIKE. Organism: Homo sapiens.
J. Biol. Chem., Vol. 280, Issue 40, 34278-34287,

Complex with members: SIAH1, SKP1, CACYBP, TBL1X